TMSB10P1 (Homo sapiens): relations recorded in Comparative Toxicogenomics Database

TMSB10P1 is affected by DDT [PMID 25014179].